Nitrous Oxide
Oryctolagus cuniculus, Comparative Toxicogenomics Database, MeSH D009609

Effects on cell and tissue processes:
- Nitrous Oxide results in decreased calcium-mediated signaling, in Muscle Cells (PMID 19340552)
